Relations of Homo sapiens LINC01752 in Comparative Toxicogenomics Database, through Pathway Commons

LINC01752 is affected by aflatoxin B1 [PMID 30157460].